ModelSEED biochemistry: compounds

(5Z,7Z,8Z,10E,14Z,17Z)-12-hydroperoxyeicosapentaenoate (cpd40958): formula C20H29O4, charge -1; SMILES CC/C=C\C/C=C\CC(/C=C/C=C\C/C=C\CCCC(=O)[O-])OO; InChIKey HDMYXONNVAOHFR-QGQBRVLBSA-M; synonyms (5Z,8Z,10E,14Z,17Z)-12-hydroperoxyicosa-5,8,10,14,17-pentaenoate; (5Z,8Z,10E,14Z,17Z)-12-hydroperoxyicosapentaenoate; 12-HpEPE; MetaCyc 12-HpEPE; ChEBI 78078; reaction: O2 + Eicosapentaenoic acid => (5Z,7Z,8Z,10E,14Z,17Z)-12-hydroperoxyeicosapentaenoate (rxn51373)
10-hydroxy-(11S,12S)-epoxy- (5Z,8Z,14Z)-eicosatrienoate (cpd40959): formula C20H31O4, charge -1; SMILES CCCCC/C=C\C[C@@H]1O[C@H]1C(O)/C=C\C/C=C\CCCC(=O)[O-]; InChIKey DWNBPRRXEVJMPO-RNGYDEEPSA-M; synonyms (11S,12S)-epoxy-10-hydroxy-(5Z,8Z,14Z)-icosatrienoate; (5Z,8Z)-10-hydroxy-10-{(2S,3S)-3-[(2Z)-oct-2-en-1-yl]oxiran-2-yl}deca-5,8-dienoate; 10-hydroxy-(11S,12S)-hepoxilin B3(1-); ChEBI 78084; reaction: H2O + 10-hydroxy-(11S,12S)-epoxy- (5Z,8Z,14Z)-eicosatrienoate <=> Trioxilin B3 (rxn53038)
1-O-tetradecyl-2-acetyl-sn-glycero-3-phosphocholine (cpd40962): formula C24H50NO7P, charge 0; SMILES CCCCCCCCCCCCCCOC[C@H](COP(=O)([O-])OCC[N+](C)(C)C)OC(C)=O; InChIKey HEALIQQDEGDSLS-XMMPIXPASA-N; synonyms (2R)-2-acetoxy-3-(tetradecyloxy)propyl 2-(trimethylazaniumyl)ethyl phosphate; 2-acetyl-1-tetradecyl-sn-glycero-3-phosphocholine; PC(O-14:0/2:0); ChEBI 78101; reaction: H2O + 1-O-tetradecyl-2-acetyl-sn-glycero-3-phosphocholine => Acetate + H+ + 1-O-tetradecyl-sn-glycero-3-phosphocholine (rxn51379)
1-O-tetradecyl-sn-glycero-3-phosphocholine (cpd40963): formula C22H48NO6P, charge 0; SMILES CCCCCCCCCCCCCCOC[C@@H](O)COP(=O)([O-])OCC[N+](C)(C)C; InChIKey MBRLTZVQXZDRBC-JOCHJYFZSA-N; synonyms (2R)-2-hydroxy-3-(tetradecyloxy)propyl 2-(trimethylazaniumyl)ethyl phosphate; PC(O-14:0/0:0); ChEBI 78102; reaction: H2O + 1-O-tetradecyl-2-acetyl-sn-glycero-3-phosphocholine => Acetate + H+ + 1-O-tetradecyl-sn-glycero-3-phosphocholine (rxn51379)
1-O-dodecyl-2-acetyl-sn-glycero-3-phosphocholine (cpd40964): formula C22H46NO7P, charge 0; SMILES CCCCCCCCCCCCOC[C@H](COP(=O)([O-])OCC[N+](C)(C)C)OC(C)=O; InChIKey WNCMKZYTLBIUSK-JOCHJYFZSA-N; synonyms (2R)-2-acetoxy-3-(dodecyloxy)propyl 2-(trimethylazaniumyl)ethyl phosphate; 1-lauryl-2-acetyl-sn-glycero-3-phosphocholine; 2-O-acetyl-1-O-dodecyl-sn-glycero-3-phosphocholine; 2-O-acetyl-1-O-lauryl-sn-glycero-3-phosphocholine; C12 PAF; PC(O-12:0/2:0); ChEBI 78103; reaction: H2O + 1-O-dodecyl-2-acetyl-sn-glycero-3-phosphocholine => Acetate + H+ + 1-O-dodecyl-sn-glycero-3-phosphocholine (rxn51380)
1-O-dodecyl-sn-glycero-3-phosphocholine (cpd40965): formula C20H44NO6P, charge 0; SMILES CCCCCCCCCCCCOC[C@@H](O)COP(=O)([O-])OCC[N+](C)(C)C; InChIKey URUYDXJUCOUNCY-HXUWFJFHSA-N; synonyms (2R)-2-hydroxy-3-(dodecyloxy)propyl 2-(trimethylazaniumyl)ethyl phosphate; 1-O-lauryl-sn-glycero-3-phosphocholine; 1-lauryl-sn-glycero-3-phosphocholine; ChEBI 78104; reaction: H2O + 1-O-dodecyl-2-acetyl-sn-glycero-3-phosphocholine => Acetate + H+ + 1-O-dodecyl-sn-glycero-3-phosphocholine (rxn51380)
1-O-decyl-2-acetyl-sn-glycero-3-phosphocholine (cpd40966): formula C20H42NO7P, charge 0; SMILES CCCCCCCCCCOC[C@H](COP(=O)([O-])OCC[N+](C)(C)C)OC(C)=O; InChIKey IAKLXPLKBYMOFA-HXUWFJFHSA-N; synonyms (2R)-2-acetoxy-3-(decyloxy)propyl 2-(trimethylazaniumyl)ethyl phosphate; 2-acetyl-1-decyl-sn-glycero-3-phosphocholine; ChEBI 78108; reaction: H2O + 1-O-decyl-2-acetyl-sn-glycero-3-phosphocholine => Acetate + H+ + 1-O-decyl-sn-glycero-3-phosphocholine (rxn51381)
1-O-decyl-sn-glycero-3-phosphocholine (cpd40967): formula C18H40NO6P, charge 0; SMILES CCCCCCCCCCOC[C@@H](O)COP(=O)([O-])OCC[N+](C)(C)C; InChIKey ZZHOJTIIWHVSBP-GOSISDBHSA-N; synonyms (2R)-2-hydroxy-3-(decyloxy)propyl 2-(trimethylazaniumyl)ethyl phosphate; ChEBI 78109; reaction: H2O + 1-O-decyl-2-acetyl-sn-glycero-3-phosphocholine => Acetate + H+ + 1-O-decyl-sn-glycero-3-phosphocholine (rxn51381)
1-O-methyl-(8R)-hydroperoxy-(5Z,9E,11Z,14Z)-eicosatrienoate (cpd40968): formula C21H34O4, charge 0; SMILES CCCCC/C=C\C/C=C\C=C\[C@@H](C/C=C\CCCC(=O)OC)OO; InChIKey GNTURDCSUKZVNZ-MIFXIWNASA-N; synonyms methyl (5Z,8R,9E,11Z,14Z)-8-hydroperoxyicosa-5,9,11,14-tetraenoate; methyl (8R)-hydroperoxy-(5Z,9E,11Z,14Z)-eicosatrienoate; methyl (8R)-hydroperoxy-(5Z,9E,11Z,14Z)-icosatrienoate; ChEBI 78180; reaction: O2 + 1-O-methyl-(5Z,8Z,11Z,14Z)-eicosatetraenoate => 1-O-methyl-(8R)-hydroperoxy-(5Z,9E,11Z,14Z)-eicosatrienoate (rxn55140)
1-hexanoyl-sn-glycero-3-phosphate (cpd40972): formula C9H17O7P, charge -2; SMILES CCCCCC(=O)OC[C@@H](O)COP(=O)([O-])[O-]; InChIKey FIMVTNBZKNVWDN-MRVPVSSYSA-L; synonyms (2R)-3-(hexanoyloxy)-2-hydroxypropyl phosphate; 1-hexanoyl-sn-glycero-3-phosphate(2-); LPA 6:0/0:0(2-); ChEBI 78223; reaction: H2O + 1-hexanoyl-sn-glycero-3-phosphocholine => H+ + Choline + 1-hexanoyl-sn-glycero-3-phosphate (rxn51386)
N-hexanoyl-sphing-4-enine-1-phosphocholine (cpd40977): formula C29H59N2O6P, charge 0; SMILES CCCCCCCCCCCCC/C=C/[C@@H](O)[C@H](COP(=O)([O-])OCC[N+](C)(C)C)NC(=O)CCCCC; InChIKey AHZZHULAOVWYNO-RRKDMDGFSA-N; synonyms C6-sphingomyelin; N-hexanoylsphing-4-enine-1-phosphocholine; N-hexanoylsphingomyelin; SM(d18:1/6:0); ChEBI 78254; reaction: N-hexanoyl-sphing-4-enine-1-phosphocholine <=> Choline + N-(hexanoyl)-sphing-4-enine-1,3-cyclic phosphate (rxn54900)
1-hexadecanoyl-2-(4Z,7Z,10Z,13Z,16Z,19Z-docosahexaenoyl)-sn-glycero-3-phosphoserine (cpd40979): formula C44H73NO10P, charge -1; SMILES CC/C=C\C/C=C\C/C=C\C/C=C\C/C=C\C/C=C\CCC(=O)O[C@H](COC(=O)CCCCCCCCCCCCCCC)COP(=O)([O-])OC[C@H]([NH3+])C(=O)[O-]; InChIKey PWBBJQOVCTWPIM-FAYDGCQZSA-M; synonyms (2S,8R,13Z,16Z,19Z,22Z,25Z,28Z)-2-azaniumyl-8-[(hexadecanoyloxy)methyl]-5-oxido-10-oxo-4,6,9-trioxa-5-phosphahentriaconta-13,16,19,22,25,28-hexaen-1-oate 5-oxide; 1-palmitoyl-2-(4Z,7Z,10Z,13Z,16Z,19Z-docosahexaenoyl)-sn-glycero-3-phosphoserine(1-); 1-pamitoyl-2-docosahexaenoyl-sn-glycero-3-phosphoserine(1-); ChEBI 78262; reaction: L-Serine + 1-hexadecanoyl-2-(4Z,7Z,10Z,13Z,16Z,19Z-docosahexaenoyl)-sn-glycero-3-phosphoethanolamine <=> Aminoethanol + 1-hexadecanoyl-2-(4Z,7Z,10Z,13Z,16Z,19Z-docosahexaenoyl)-sn-glycero-3-phosphoserine (rxn51398)
1-(1Z-octadecenyl)-2-(4Z,7Z,10Z,13Z,16Z,19Z-docosahexaenoyl)-sn-glycero-3-phosphoethanolamine (cpd40980): formula C45H78NO7P, charge 0; SMILES CC/C=C\C/C=C\C/C=C\C/C=C\C/C=C\C/C=C\CCC(=O)O[C@H](CO/C=C\CCCCCCCCCCCCCCCC)COP(=O)([O-])OCC[NH3+]; InChIKey FIJFPUAJUDAZEY-MNDXXDKYSA-N; synonyms 1-(1-enyl-stearoyl)-2-docosahexaenoyl-GPE; 1-(1Z-octadecenyl)-2-docosahexaenoyl-sn-glycero-3-phosphoethanolamine zwitterion; 2-azaniumylethyl (2R)-2-[(4Z,7Z,10Z,13Z,16Z,19Z)-docosa-4,7,10,13,16,19-hexaenoyloxy]-3-[(1Z)-octadec-1-en-1-yloxy]propyl phosphate; GPE(P-18:0/22:6); ChEBI 78263; reaction: L-Serine + 1-(1Z-octadecenyl)-2-(4Z,7Z,10Z,13Z,16Z,19Z-docosahexaenoyl)-sn-glycero-3-phosphoethanolamine <=> Aminoethanol + 1-(1Z-octadecenyl)-2-(4Z,7Z,10Z,13Z,16Z,19Z-docosahexaenoyl)-sn-glycero-3-phospho-L-serine (rxn51400)
1-(1Z-octadecenyl)-2-(4Z,7Z,10Z,13Z,16Z,19Z-docosahexaenoyl)-sn-glycero-3-phospho-L-serine (cpd40981): formula C46H77NO9P, charge -1; SMILES CC/C=C\C/C=C\C/C=C\C/C=C\C/C=C\C/C=C\CCC(=O)O[C@H](CO/C=C\CCCCCCCCCCCCCCCC)COP(=O)([O-])OC[C@H]([NH3+])C(=O)[O-]; InChIKey PVBBVCZTXMHVIW-IJFXEMRPSA-M; synonyms (2S,8R,13Z,16Z,19Z,22Z,25Z,28Z)-2-azaniumyl-8-{[(1Z)-octadec-1-en-1-yloxy]methyl}-5-oxido-10-oxo-4,6,9-trioxa-5-phosphahentriaconta-13,16,19,22,25,28-hexaen-1-oate 5-oxide; 1-(1Z-octadecenyl)-2-docosahexaenoyl-sn-glycero-3-phosphoserine(1-); ChEBI 78264; reaction: L-Serine + 1-(1Z-octadecenyl)-2-(4Z,7Z,10Z,13Z,16Z,19Z-docosahexaenoyl)-sn-glycero-3-phosphoethanolamine <=> Aminoethanol + 1-(1Z-octadecenyl)-2-(4Z,7Z,10Z,13Z,16Z,19Z-docosahexaenoyl)-sn-glycero-3-phospho-L-serine (rxn51400)
1-octadecanoyl-2-(4Z,7Z,10Z,13Z,16Z,19Z-docosahexaenoyl)-sn-glycero-3-phosphoserine (cpd40982): formula C46H77NO10P, charge -1; SMILES CC/C=C\C/C=C\C/C=C\C/C=C\C/C=C\C/C=C\CCC(=O)O[C@H](COC(=O)CCCCCCCCCCCCCCCCC)COP(=O)([O-])OC[C@H]([NH3+])C(=O)[O-]; InChIKey LYYHRRPTEXPVOR-SYEOQEKUSA-M; synonyms (2S,8R,13Z,16Z,19Z,22Z,25Z,28Z)-2-azaniumyl-8-[(octadecanoyloxy)methyl]-5-oxido-10-oxo-4,6,9-trioxa-5-phosphahentriaconta-13,16,19,22,25,28-hexaen-1-oate 5-oxide; 1-octadecanoyl-2-docosahexaenoyl-sn-glycero-3-phosphoserine(1-); ChEBI 78265; reaction: L-Serine + 1-octadecanoyl-2-(4Z,7Z,10Z,13Z,16Z,19Z-docosahexaenoyl)-sn-glycero-3-phosphoethanolamine <=> Aminoethanol + 1-octadecanoyl-2-(4Z,7Z,10Z,13Z,16Z,19Z-docosahexaenoyl)-sn-glycero-3-phosphoserine (rxn51399)
1-octadecanoyl-2-(4Z,7Z,10Z,13Z,16Z,19Z-docosahexaenoyl)-sn-glycero-3-phosphoethanolamine (cpd40983): formula C45H78NO8P, charge 0; SMILES CC/C=C\C/C=C\C/C=C\C/C=C\C/C=C\C/C=C\CCC(=O)O[C@H](COC(=O)CCCCCCCCCCCCCCCCC)COP(=O)([O-])OCC[NH3+]; InChIKey XYYHNDVKALDFHQ-OXHZBIAZSA-N; synonyms 1-octadecanoyl-2-docosahexaenoyl-sn-glycero-3-phosphoethanolamine zwitterion; 1-stearoyl-2-docosahexaenoyl-GPE; 1-stearoyl-2-docosahexaenoyl-GPE (18:0/22:6); 2-azaniumylethyl (2R)-2-[(4Z,7Z,10Z,13Z,16Z,19Z)-docosa-4,7,10,13,16,19-hexaenoyloxy]-3-(stearoyloxy)propyl phosphate; GPE(18:0/22:6); PE(18:0/22:6(4Z,7Z,10Z,13Z,16Z,19Z)); PE(18:0/22:6); ChEBI 78266; reaction: L-Serine + 1-octadecanoyl-2-(4Z,7Z,10Z,13Z,16Z,19Z-docosahexaenoyl)-sn-glycero-3-phosphoethanolamine <=> Aminoethanol + 1-octadecanoyl-2-(4Z,7Z,10Z,13Z,16Z,19Z-docosahexaenoyl)-sn-glycero-3-phosphoserine (rxn51399)
1-octadecanoyl-2-(5Z,8Z,11Z,14Z)-eicosatetraenoyl-sn-glycero-3-phosphoserine (cpd40985): formula C44H77NO10P, charge -1; SMILES CCCCC/C=C\C/C=C\C/C=C\C/C=C\CCCC(=O)O[C@H](COC(=O)CCCCCCCCCCCCCCCCC)COP(=O)([O-])OC[C@H]([NH3+])C(=O)[O-]; InChIKey SVOUGFFDROZBJI-DNALCEECSA-M; synonyms (2S,8R,14Z,17Z,20Z,23Z)-2-azaniumyl-8-[(octadecanoyloxy)methyl]-5-oxido-10-oxo-4,6,9-trioxa-5-phosphanonacosa-14,17,20,23-tetraen-1-oate 5-oxide; 1-octadecanoyl-2-(5Z,8Z,11Z,14Z)-icosatetraenoyl-sn-glycero-3-phosphoserine(1-); ChEBI 78269; reaction: L-Serine + 1-octadecanoyl-2-(5Z,8Z,11Z,14Z)-eicosatetraenoyl-sn-glycero-3-phosphoethanolamine <=> Aminoethanol + 1-octadecanoyl-2-(5Z,8Z,11Z,14Z)-eicosatetraenoyl-sn-glycero-3-phosphoserine (rxn51401)
omega-hydroxyphylloquinone (cpd40986): formula C31H46O3, charge 0; SMILES CC1=C(C/C=C(\C)CCC[C@H](C)CCC[C@H](C)CCCC(C)CO)C(=O)c2ccccc2C1=O; InChIKey RYJLHGDNDDQPAO-BHQHQDIUSA-N; synonyms 2-[(2E,7R,11S)-16-hydroxy-3,7,11,15-tetramethylhexadec-2-en-1-yl]-3-methyl-1,4-naphthoquinone; ChEBI 78276; reaction: O2 + Vitamin K1 + reduced [NADPH--hemoprotein reductase] <=> H2O + H+ + omega-hydroxyphylloquinone + oxidized [NADPH--hemoprotein reductase] (rxn51403)
(3S)-3-amino-3-(3-chloro-4,5-dihydroxyphenyl)propanoyl residue (cpd40987): formula C9H10ClNO3R, charge 1; SMILES *C(=O)C[C@H]([NH3+])c1cc(O)c(O)c(Cl)c1; synonyms (3S)-3-ammonio-3-(3-chloro-4,5-dihydroxyphenyl)propanoyl group; ChEBI 78296
(3S)-3-amino-3-(3-chloro-4-hydroxyphenyl)propanoyl residue (cpd40988): formula C9H10ClNO2R, charge 1; SMILES *C(=O)C[C@H]([NH3+])c1ccc(O)c(Cl)c1; synonyms (3S)-3-ammonio-3-(3-chloro-4-hydroxyphenyl)propanoyl group; ChEBI 78297
(5S,6R,15S)-trihydroxy-(7E,9E,11Z)-eicosatrienoate (cpd40992): formula C20H33O5, charge -1; SMILES CCCCC[C@H](O)CC/C=C\C=C\C=C\[C@@H](O)[C@@H](O)CCCC(=O)[O-]; InChIKey WRFBDEURXXFJRY-ZREXUFMBSA-M; synonyms (5S,6R,7E,9E,11Z,15S)-5,6,15-trihydroxyicosa-7,9,11-trienoate; ChEBI 78329; reaction: NADH + H+ + 15-oxo-(5S,6R)-dihydroxy-(7E,9E,11Z)-eicosatrienoate <=> NAD + (5S,6R,15S)-trihydroxy-(7E,9E,11Z)-eicosatrienoate (rxn51410)